The Phage Mu Spanin (Spanin7) Family (TC 1.M.7)

Transporter Classification Database family. Class 1: Channels/Pores; subclass 1.M: . 15 transport systems.

1.M.7.1.1  Phage Mu spanin, Span1, of 128 aas and 1 N-terminal TMS. See Chamblee et al. 2022 for its identification. It may function with Span1.1. See the family description for more details. It is an inner membrane subunit, and its gene and protein designations are Mup23 and gp23.
Example: Span1 of phage Mu
Substrates: protein
Protein: Mup23 (Q9T1X1) - Spanin, inner membrane subunit - Escherichia phage Mu (Bacteriophage Mu) - 1 TMS - Host cell inner membrane

1.M.7.1.2  DUF2570 spanin of unknown function of 121 aas and one N-terminal TMS.
Example: Spanin of Siphoviridae sp.
Protein: DAZ31467.1 - MAG TPA: Protein of unknown function (DUF2570) - Siphoviridae sp. - 1 TMS

1.M.7.1.3  DUF2570 domain-containing protein of 130 aas and 1 N-terminal TMS.
Example: DUF2570 domain protein of E. coli
Protein: WP_236936543.1 - DUF2570 domain-containing protein - Escherichia coli - 1 TMS

1.M.7.1.4  Uncharacterized protein of 125 aas and 1 N-terminal TMS.
Example: UP of Morganella morganii
Protein: WP_230060965.1 - hypothetical protein - Morganella morganii

1.M.7.1.5  DUF2570 domain-containing protein of 127 aas and 1 N-terminal TMS.
Example: DUF2570 protein of Citrobacter portucalensis
Protein: WP_250671306.1 - DUF2570 domain-containing protein - Citrobacter portucalensis - 1 TMS

1.M.7.1.6  DUF2570 domain-containing protein of 129 aas and 1 N-terminal TMS.
Example: DUF2570 protein of Raoultella ornithinolytica
Protein: WP_200664041.1 - DUF2570 domain-containing protein - Raoultella ornithinolytica - 1 TMS

1.M.7.1.7  
Protein: YDF93119.1

1.M.7.1.8  
Protein: YBX92768

1.M.7.1.9  
Protein: YDF85159.1

1.M.7.1.10  
Protein: YDF62721.1

1.M.7.1.11  
Protein: YP_003344812

1.M.7.2.1  IM and OM spanins of 127 and 134 aas, respectively, each with 1 potential N-terminal TMS.
Example: Inner and outer membrane Spanins of Serratia marcescens
Substrates: protein
Proteins: CDG13438.1 - putative phage-related lysin - Serratia marcescens subsp. marcescens Db11; CDG13437.1 - putative phage-related exported protein - Serratia marcescens subsp. marcescens Db11 - 1 TMS

1.M.7.2.2  
Protein: UOK16627

1.M.7.2.3  
Protein: YDF79855.1

1.M.7.3.1  
Protein: YDF90355.1